A biochemical reaction

[Equation]
Cyclohex-1-ene-1-carbonyl-CoA + Electron-transferring flavoprotein <=> Cyclohexa-1,5-diene-1-carbonyl-CoA + Reduced electron-transferring flavoprotein

[Compounds]
Electron-transferring flavoprotein (C04253)
Reduced electron-transferring flavoprotein (C04570)
Cyclohexa-1,5-diene-1-carbonyl-CoA (C06322, C28H42N7O17P3S)
Cyclohex-1-ene-1-carbonyl-CoA (C09811, C28H44N7O17P3S)

[Substrate-product pairs]
Cyclohexa-1,5-diene-1-carbonyl-CoA / Cyclohex-1-ene-1-carbonyl-CoA (RC00248)

[Pathways]
Benzoate degradation (map00362)
Microbial metabolism in diverse environments (map01120)
Degradation of aromatic compounds (map01220)

Name of this reaction: cyclohex-1-ene-1-carbonyl-CoA:electron transfer flavoprotein oxidoreductase
KEGG reaction R09252

[Enzymes]
cyclohex-1-ene-1-carbonyl-CoA dehydrogenase (EC 1.3.8.10)

[Orthologs]
cyclohex-1-ene-1-carbonyl-CoA dehydrogenase (K19066)

[Cross-references]
RHEA: 12996
